# Very-long-chain acyl-[acyl-carrier protein]
KEGG compound C22861
Also called: Very-long-chain acyl-[acp]

[Properties]
* Formula: C5H8OSR2

[Reactions]
* Very-long-chain acyl-[acyl-carrier protein] + Malonyl-[acyl-carrier protein] <=> Very-long-chain 3-oxoacyl-[acyl-carrier protein] + CO2 + Acyl-carrier protein (R13262, EC 2.3.1.293)
* Very-long-chain acyl-[acyl-carrier protein] + NAD+ <=> Very-long-chain trans-2-enoyl-[acyl-carrier protein] + NADH + H+ (R13265, EC 1.3.1.118)

[Pathways]
* Mycolic acid biosynthesis (map00074)
* Metabolic pathways (map01100)
* Biosynthesis of secondary metabolites (map01110)

[Modules]
* Meromycolic acid biosynthesis, initiation and elongation FAS II (KasA) (M00885)
* Meromycolic acid biosynthesis, initiation and elongation FAS II (KasA and KasB) (M00886)

[Comment]
* Generic compound in reaction hierarchy
* S-R = acyl-carrier protein

[Cross-references]
* PubChem: 497620213
